Reaction: 3beta-hydroxy-4beta-methyl-5alpha-cholest-7-ene-4alpha-carbaldehyde + 2 FERROCYTOCHROME-B5 + O2 = 2 FERRICYTOCHROME-B5 + 4alpha-carboxy-4beta-methyl-5alpha-cholest-7-ene-3beta-ol + H2O
Not balanced or not checked.

The same reaction in each source database:
- ModelSEED: O2 + H+ + 3beta-Hydroxy-4beta-methyl-5alpha-cholest-7-ene-4alpha-carbaldehyde + 2 FERROCYTOCHROME-B5 = H2O + 3beta-Hydroxy-4beta-methyl-5alpha-cholest-7-ene-4alpha-carboxylate + 2 FERRICYTOCHROME-B5

Names: methylsterol monooxygenase

Source identifiers: ModelSEED rxn47996
MetaNetX MNXR187752
